Reaction: 3-oxoisoapionate carboxy-lyase
KEGG reaction R12609

Equation:
3-Oxoisoapionate <=> L-Erythrulose + CO2

Compounds:
* CO2 (C00011, CO2)
* L-Erythrulose (C02045, C4H8O4)
* 3-Oxoisoapionate (C22220, C5H8O6)

Enzymes:
* 3-oxoisoapionate decarboxylase (EC 4.1.1.120)
